CDO1 (cysteine dioxygenase, type I)
Signalling relations curated in SPIKE. Organism: Homo sapiens.

Interacts with: VHL (IP) [PMID 17353931]